One subsystem of Oliveira2022 - GSM Model of the Xylella fastidiosa’s_iMS508 (BioModels MODEL2205020002), a genome-scale metabolic model of Xylella fastidiosa: 18 reactions and 10 genes.

reaction | equation | compartment | EC | gene rule | PMID
Folinicacid+H+<=>5,10-Methenyltetrahydrofolate+H2O | Folinic acid + H+ ⇌ 5,10-Methenyltetrahydrofolate + H2O | cytoplasmic | 2.1.2.10 | gcvT [B9J09_RS00805] | -
5,10-Methenyltetrahydrofolate+H2O<=>10-Formyltetrahydrofolate+H+ | 5,10-Methenyltetrahydrofolate + H2O ⇌ 10-Formyltetrahydrofolate + H+ | cytoplasmic | 3.5.4.9 | folD [B9J09_RS02905] | -
10-Formyltetrahydrofolate+H2O=>Formate+Tetrahydrofolate | 10-Formyltetrahydrofolate + H2O → Tetrahydrofolate + Formate | cytoplasmic | 3.5.1.10 | B9J09_RS06025 | -
10-Formyltetrahydrofolate+5'-Phosphoribosylglycinamide<=>Tetrahydrofolate+5'-Phosphoribosyl-N-formylglycinamide | 5\'-Phosphoribosylglycinamide + 10-Formyltetrahydrofolate ⇌ Tetrahydrofolate + 5\'-Phosphoribosyl-N-formylglycinamide | cytoplasmic | 2.1.2.2 | purN [B9J09_RS02295] | -
5,10-Methylenetetrahydrofolate+Glycine+H2O<=>Tetrahydrofolate+L-Serine | 5,10-Methylenetetrahydrofolate + Glycine + H2O ⇌ L-Serine + Tetrahydrofolate | cytoplasmic | 2.1.2.1 | B9J09_RS09855 | -
10-Formyltetrahydrofolate+1-(5'-Phosphoribosyl)-5-amino-4-imidazolecarboxamide<=>Tetrahydrofolate+1-(5'-Phosphoribosyl)-5-formamido-4-imidazolecarboxamide | 10-Formyltetrahydrofolate + 1-(5\'-Phosphoribosyl)-5-amino-4-imidazolecarboxamide ⇌ Tetrahydrofolate + 1-(5\'-Phosphoribosyl)-5-formamido-4-imidazolecarboxamide | cytoplasmic | 2.1.2.3 | B9J09_RS04800 | -
Tetrahydrofolate+NADP+<=>Dihydrofolate+NADPH+H+ | NADP+ + Tetrahydrofolate ⇌ NADPH + Dihydrofolate + H+ | cytoplasmic | 1.5.1.3 | B9J09_RS03350 | -
Dihydrofolate+NADP+<=>Folate+NADPH+H+ | NADP+ + Dihydrofolate ⇌ Folate + NADPH + H+ | cytoplasmic | 1.5.1.3 | B9J09_RS03350 | -
Dihydrofolate+NAD+<=>Folate+NADH+H+ | Dihydrofolate + NAD+ ⇌ Folate + NADH + H+ | cytoplasmic | 1.5.1.3 | B9J09_RS03350 | -
Folate+2NADPH+2H+=>Tetrahydrofolate+2NADP+ | Folate + 2 NADPH + 2 H+ → 2 NADP+ + Tetrahydrofolate | cytoplasmic | 1.5.1.3 | B9J09_RS03350 | -
Tetrahydrofolate+NAD+<=>Dihydrofolate+NADH+H+ | Tetrahydrofolate + NAD+ ⇌ Dihydrofolate + NADH + H+ | cytoplasmic | 1.5.1.3 | B9J09_RS03350 | -
Folate+2NADH+2H+=>Tetrahydrofolate+2NAD+ | Folate + 2 NADH + 2 H+ → Tetrahydrofolate + 2 NAD+ | cytoplasmic | 1.5.1.3 | B9J09_RS03350 | -
5'-Phosphoribosylglycinamide+5,10-Methenyltetrahydrofolate+H2O=>5'-Phosphoribosyl-N-formylglycinamide+Tetrahydrofolate+H+ | 5\'-Phosphoribosylglycinamide + 5,10-Methenyltetrahydrofolate + H2O → Tetrahydrofolate + 5\'-Phosphoribosyl-N-formylglycinamide + H+ | cytoplasmic | 2.1.2.2 | purN [B9J09_RS02295] | -
5,10-Methylenetetrahydrofolate+NADP+<=>5,10-Methenyltetrahydrofolate+NADPH | 5,10-Methylenetetrahydrofolate + NADP+ ⇌ NADPH + 5,10-Methenyltetrahydrofolate | cytoplasmic | 1.5.1.5 | folD [B9J09_RS02905] | -
5-Methyltetrahydrofolate+NADP+<=>5,10-Methylenetetrahydrofolate+NADPH+H+ | NADP+ + 5-Methyltetrahydrofolate ⇌ 5,10-Methylenetetrahydrofolate + NADPH + H+ | cytoplasmic | 1.5.1.20 | B9J09_RS09090 | -
5-Methyltetrahydrofolate+NAD+<=>5,10-Methylenetetrahydrofolate+NADH+H+ | 5-Methyltetrahydrofolate + NAD+ ⇌ 5,10-Methylenetetrahydrofolate + NADH + H+ | cytoplasmic | 1.5.1.20 | B9J09_RS09090 | -
dUMP+5,10-Methylenetetrahydrofolate=>Dihydrofolate+dTMP | 5,10-Methylenetetrahydrofolate + dUMP → dTMP + Dihydrofolate | cytoplasmic | 2.1.1.45 | B9J09_RS03345 | -
ATP+Folinicacid+H+=>ADP+Orthophosphate+5,10-Methenyltetrahydrofolate | ATP + Folinic acid + H+ → ADP + Orthophosphate + 5,10-Methenyltetrahydrofolate | cytoplasmic | 6.3.3.2 | B9J09_RS04625 | -

Subsystem: One carbon pool by folate